A biosynthetic gene cluster
Organism: Cystobacter sp. (NCBI taxon 1965334)
Biosynthetic class: NRPS, Type I
Locus: MH108942.1, positions 185-44502
Annotation: completeness unknown, quality questionable, entry retired (Duplicate of BGC0001822).

Genes, in cluster order
- vioL (AWI62625.1; 378 aa, + strand): lysine cyclodeaminase. predicted role: biosynthetic, additional
- vioA (AWI62626.1; 4913 aa, + strand): nonribosomal peptide synthetase. predicted role: biosynthetic; domain order CAL_domain - ACP - Condensation_LCL - FkbH - PCP - Epimerization - TIGR01720 - Condensation_DCL - AMP-binding - PCP - Condensation_LCL - AMP-binding - PCP - Epimerization - TIGR01720
- vioB (AWI62627.1; 2159 aa, + strand): nonribosomal peptide synthetase. predicted role: biosynthetic; domain order NRPS-COM_Nterm - Condensation_DCL - AMP-binding - PCP - Heterocyclization - AMP-binding - PP-binding
- vioC (AWI62628.1; 3320 aa, + strand): nonribosomal peptide synthetase. predicted role: biosynthetic; domain order Condensation_LCL - AMP-binding - PCP - Condensation_DCL - AMP-binding - PCP - Condensation_LCL - AMP-binding - PCP
- vioD (AWI62629.1; 1795 aa, + strand): nonribosomal peptide synthetase. predicted role: biosynthetic; domain order Condensation_LCL - AMP-binding - nMT - PCP - Thioesterase
- vioE (AWI62630.1; 600 aa, + strand): hypothetical protein
- vioF (AWI62631.1; 443 aa, + strand): hypothetical protein. predicted role: biosynthetic, additional; domains PF00561
- vioG (AWI62632.1; 550 aa, + strand): hypothetical protein. predicted role: other
- vioH (AWI62633.1; 237 aa, + strand): hypothetical protein
- vioI (AWI62634.1; 96 aa, + strand): hypothetical protein
- vioJ (AWI62635.1; 96 aa, + strand): hypothetical protein
- vioK (AWI62636.1; 70 aa, + strand): MbtH-like domain-containing protein. predicted role: biosynthetic, additional

Assembly line
Modules named Unk have no recorded position, so they may be out of order or listed twice.
Module Unk01 on vioA (NRPS type1): adenylation selecting alanine [Structure-based inference [PMID 29694699]]
Module Unk02 on vioA (NRPS type1): adenylation selecting leucine [Structure-based inference; Sequence-based prediction]
Module Unk03 on vioB (NRPS type1): adenylation selecting proline [Structure-based inference [PMID 29694699]]
Module Unk04 on vioB (NRPS type1): adenylation selecting cysteine [Structure-based inference; Sequence-based prediction]
Module Unk05 on vioC (NRPS type1): adenylation selecting threonine [Structure-based inference [PMID 29694699]]
Module Unk06 on vioC (NRPS type1): adenylation selecting pipecolic acid [Structure-based inference [PMID 29694699]]
Module Unk07 on vioC (NRPS type1): adenylation selecting threonine [Structure-based inference; Sequence-based prediction]
Module Unk08 on vioD (NRPS type1): adenylation selecting valine [Structure-based inference; Sequence-based prediction]

References: PMID 29694699

This cluster makes vioprolides A, vioprolides B, vioprolides C, vioprolides D (MIBiG BGC0001943).

Compounds
- vioprolides A: C40H62N8O11S, 862.4259 Da; SMILES C/C=C/1\C(=O)N2CCCC[C@H]2C(=O)N[C@H](C(=O)N([C@H](C(=O)OC[C@@H](C(=O)N[C@H](C(=O)N[C@@H](C(=O)N3CCC[C@H]3C4=N[C@@H](CS4)C(=O)N1)CC(C)C)C)O)C(C)C)C)[C@@H](C)O; database ids pubchem:10533632
- vioprolides B: C39H60N8O11S, 848.4102 Da; SMILES C/C=C/1\C(=O)N2CCC[C@H]2C(=O)N[C@H](C(=O)N([C@H](C(=O)OC[C@@H](C(=O)N[C@H](C(=O)N[C@@H](C(=O)N3CCC[C@H]3C4=N[C@@H](CS4)C(=O)N1)CC(C)C)C)O)C(C)C)C)[C@@H](C)O; database ids pubchem:10533574
- vioprolides C
- vioprolides D

See also: BGC0001822